Pathway figure: Yes-Associated Protein in Psoriasis and Skin Tumor Pathogenesis
Paper: Role of Yes-Associated Protein in Psoriasis and Skin Tumor Pathogenesis. Jinjing Jia, et al. J Pers Med. 2022 Jun;12(6):978. PMC9225571, F1
Candidate Homo sapiens genes, from OCR of the figure and alias matching: MST1, FAS, SAV1, AREG

Caption: Hippo–YAP signaling pathway.
